Organism: Homo sapiens
Source: CORUM
Cell line: HeLa cells
Purification: tandem affinity purification
Reference: PMID 16622419

Subunits (14):
- CENPB (centromere protein B): Major centromere autoantigen B
- CENPC (centromere protein C): Centromere protein C
- CENPH (centromere protein H): Centromere protein H
- CENPK (centromere protein K): Centromere protein K
- CENPL (centromere protein L): Centromere protein L
- CENPM (centromere protein M): Centromere protein M
- CENPN (centromere protein N): Centromere protein N
- CENPO (centromere protein O): Centromere protein O
- CENPP (centromere protein P): Centromere protein P
- CENPQ (centromere protein Q): Centromere protein Q
- CENPS (centromere protein S): Centromere protein S
- CENPT (centromere protein T): Centromere protein T
- CENPU (centromere protein U): Centromere protein U
- ITGB3BP (integrin subunit beta 3 binding protein): Centromere protein R

Complex: CENP-A NAC-CAD complex
Assembly of CENP-A NAC complex at centromeres is dependent on CENP-M, CENP-N and CENP-T.
Synonyms: CENP-A-nucleosome distal (CAD) centromere complex
Functions: chromosome, centromeric region; chromosome segregation; mitotic cell cycle checkpoint signaling; centrosome cycle; regulation of gene expression; spindle assembly; kinetochore assembly; genomic imprinting
